Ortholog: MFS transporter, SP family, inositol transporter
KEGG ortholog K06610
Symbol: iolF

Functional classification:
KEGG Orthology (KO) > Brite Hierarchies > Protein families: signaling and cellular processes > Transporters
Transporters > Major facilitator superfamily (MFS) > Sugar transporters > Sugar porter (SP) family

Genes in model organisms:
Bacillus subtilis subsp. subtilis 168: iolF

Cross-references:
COG: COG0477
TC: 2.A.1.1.27

References:
Yoshida K et al. Identification of two myo-inositol transporter genes of Bacillus subtilis. J Bacteriol 184:983-91 (2002) PMID:11807058
